Pathway figure: Staphylococcus aureus FabI: Inhibition, Substrate Recognition and Potential Implications for In Vivo Essentiality
Paper: Staphylococcus aureus FabI: Inhibition, Substrate Recognition and Potential Implications for In Vivo Essentiality. Johannes Schiebel, et al. Structure. ;20(5):802-813. PMC3376755, F1
Candidate Homo sapiens genes, from OCR of the figure and alias matching: NDUFAB1, CISH, WDTC1, BAAT, EPX

Caption: S. aureus enzymes are shown in red, while isoforms in other organisms are depicted in black (). Initiation of fatty acid biosynthesis requires malonyl-ACP, formed from acetyl-CoA by acetyl-CoA carboxylase (Acc) and malonyl-CoA:ACP transacylase (FabD). The β-ketoacyl-ACP synthase FabH (KAS III) performs the first Claisen condensation yielding a β-ketoacyl-ACP from malonyl-ACP and an acyl-CoA primer. The two carbons originating from malonyl-ACP are shown in cyan and the first two primer carbons in red. Subsequently, the β-ketoacyl-ACP is converted to a saturated acyl-ACP by the actions of the NADPH-dependent reductase FabG, the dehydrase FabZ, and the mostly NADH-dependent enzyme FabI. The saturated acyl-ACP is a substrate for additional rounds of elongation in which FabF catalyzes the condensation reaction. The long-chain acyl-ACP products are subsequently partially transformed into membrane lipids (a typical S. aureus phosphatidylglycerol is shown ()). Most bacteria use acetyl-CoA as the primer which results in straight-chain fatty acids (C14 and C16) (), however, S. aureus FabH prefers branched-chain acyl-CoAs which yield branched-chain fatty acids (). The branched-chain primers isobutyryl-CoA, isovaleryl-CoA and 2-methylbutyryl-CoA are derived from valine, leucine and isoleucine, respectively, through the actions of the branched-chain aminotransferase BAT (ilvE ()), and the branched-chain α-ketoacid dehydrogenase BKD (lpd, bkdA1, bkdA2 and bkdB ()). The branched-chain acyl-CoAs yield iso-C14 and iso-C16 (isobutyryl), iso-C15 and iso-C17 (isovaleryl), and anteiso-C15 and anteiso-C17 (2-methylbutyryl) fatty acids (). Exogenous fatty acids are converted into acyl-ACPs by the acyl-ACP synthetase (AAS) for incorporation into cell membranes. Typical fatty acids of the human blood plasma are palmitic (21.3%) and linoleic acid (23.7%) (). For S. aureus, exogenous oleic acid was only incorporated in the 1-position of phosphatidylglycerol (). Inhibitors of the NADPH-dependent FabI from S. aureus (saFabI) used in this study include 5-chloro-2-(2,4-dichlorophenoxy)phenol (triclosan), 5-chloro-2-phenoxyphenol (CPP) and 5-ethyl-2-phenoxyphenol (EPP) (). See also .
